ALG13 (asparagine-linked glycosylation 13 homolog (S. cerevisiae))
Signalling relations curated in SPIKE. Organism: Homo sapiens.

Interacts with: FHL2 (IP) [PMID 16713569]; GRIP2 (IP) [PMID 16713569]; RERE (Y2H) [PMID 16713569, 17145710]; ATN1 (Y2H) [PMID 16713569, 17145710]